IL13RA1: innate immunity interactions
Curated in InnateDB. Organism: Homo sapiens.

- IL13 physically associates with IL13RA1 (physical association; IL13 DNA). competition binding, epithelial cell, ovary cell line, PMID 11313257
- IL13 physically associates with IL13RA1 (physical association; IL13 DNA). surface plasmon resonance array, fibroblast, PMID 16751391
- IL4RA physically associates with IL13RA1 (physical association; IL4R DNA). surface plasmon resonance array, fibroblast, PMID 16751391
- MIR155 physically associate with the 3'UTR of IL13RA1 (physical association). Split renilla luciferase complementation, epithelial cell, uterine cervix, PMID 21097505
- TYK2 physically associates with IL13RA1 (physical association). unspecified method, monocyte, PMID 12223527